39S mitochondrial large ribosomal subunit
Type: complex
Organism: Homo sapiens
Identifier: SIGNOR-C285
Members: MRPL33, MRPL3, MRPL19, MRPL12, MRPL28, MRPL49, MRPL58, MRPL23, MRPL51, MRPL2, MRPL54, MRPL14, MRPL21, MRPL55, MRPL10, MRPL52, MRPL41, MRPL50, MRPL43, GADD45GIP1, MRPL30, MRPL24, MRPL38, MRPL53, MRPL48, MRPL34, MRPL57, MRPL45, MRPL32, MRPL20, MRPL13, MRPL9, MRPL4, MRPL1, MRPL37, MRPL18, MRPL46, MRPL44, MRPL47, MRPS30, MRPL40, MRPL17, MRPS18A, MRPL22, MRPL16, MRPL39, MRPL35, MRPL15, MRPL36, MRPL27, MRPL11, MRPL42

Targets:
39S mitochondrial large ribosomal subunit (complex) up-regulates Protein_synthesis (phenotype) (indirect). PMID 25838379